Reaction: 5-S-glutathionyl-L-DOPA + H2O = L-glutamate + 5-S-Cysteinylglycine Dopa
Mass and charge balanced.
Compounds:
- 5-S-glutathionyl-L-DOPA (MNXM730975; biggM:CE5026), C19H25N4O10S, charge -1, SMILES [NH3+]C(CC1=CC(SC[C@H](NC(=O)CC[C@H]([NH3+])C(=O)[O-])C(=O)NCC(=O)[O-])=C(O)C(O)=C1)C(=O)[O-]
- H2O (WATER; mnx:WATER), H2O, charge 0, SMILES [H]O[H]
- L-glutamate (MNXM741173; chebi:29985), C5H8NO4, charge -1, SMILES [NH3+][C@@H](CCC(=O)[O-])C(=O)[O-]
- 5-S-Cysteinylglycine Dopa (MNXM744454; biggM:5cysgly34dhphe), C14H19N3O7S, charge 0, SMILES NC(CSC1=C(O)C(O)=CC(C[C@H](N)C(=O)O)=C1)C(=O)NCC(=O)O

The same reaction in each source database:
- BiGG: L-Glutamate + 5-S-Cysteinylglycine Dopa = H2O H2O + 5-S-glutathionyl-L-DOPA
- VMH: Water + 5-S-glutathionyl-L-DOPA => L-glutamate + 5-S-Cysteinylglycine Dopa

Names: Gamma-Glutamyltransferase

Source identifiers: BiGG GGTe_1, VMH GGTe_1
MetaNetX MNXR157743
